# GRPEL2
Organism: Homo sapiens

Complexes listed under this subunit:
GRPEL1-GRPEL2 complex: GRPEL2, GRPEL1 [CORUM; PMID 28848044]